1,4-dihydroxy-2-naphthoate biosynthesis in Salmonella paratyphi A (strain ATCC 9150 / SARB42)

Class: Quinol/quinone metabolism

Sub-pathway: 1,4-dihydroxy-2-naphthoate from chorismate
Step 2 of 7: 2-succinyl-5-enolpyruvyl-6-hydroxy-3-cyclohexene-1-carboxylate synthase, gene menD (SPA0554), UniProt Q5PN76, EC 2.2.1.9
  isochorismate + 2-oxoglutarate + H(+) = 5-enolpyruvoyl-6-hydroxy-2-succinyl-cyclohex-3-ene-1-carboxylate + CO2 [RHEA:25593]
  Cofactors: Mg(2+), Mn(2+), thiamine diphosphate
  Evidence for the pathway: by sequence model
Step 3 of 7: 2-succinyl-6-hydroxy-2,4-cyclohexadiene-1-carboxylate synthase, gene menH (SPA0555), UniProt Q5PN75, EC 4.2.99.20
  5-enolpyruvoyl-6-hydroxy-2-succinyl-cyclohex-3-ene-1-carboxylate = (1R,6R)-6-hydroxy-2-succinyl-cyclohexa-2,4-diene-1-carboxylate + pyruvate [RHEA:25597]
  Function: Catalyzes a proton abstraction reaction that results in 2,5-elimination of pyruvate from 2-succinyl-5-enolpyruvyl-6-hydroxy-3-cyclohexene-1-carboxylate (SEPHCHC) and the formation of 2-succinyl-6-hydroxy-2,4-cyclohexadiene-1-carboxylate (SHCHC).
  Evidence for the pathway: by sequence model
Step 4 of 7: o-succinylbenzoate synthase, gene menC (SPA0557), UniProt Q5PN73, EC 4.2.1.113
  (1R,6R)-6-hydroxy-2-succinyl-cyclohexa-2,4-diene-1-carboxylate = 2-succinylbenzoate + H2O [RHEA:10196]
  Cofactors: a divalent metal cation
  Evidence for the pathway: by sequence model
